GLMN (glomulin, FKBP associated protein)
Signalling relations curated in SPIKE. Organism: Homo sapiens.

- Interacts with: NSFL1C (IP) [PMID 16169070]